Targeting YAP in pancreatic ductal adenocarcinoma (PDAC)
Homo sapiens pathway, WikiPathways WP5495
Classified as: drug pathway; pancreatic ductal adenocarcinoma; pancreatic ductal cell

"Targeting YAP for PDAC therapy. There are several strategies for targeting YAP in PDAC. Statin-mediated inhibition of HMG-CoA reductase in the mevalonate pathway reduces the geranylgeranylation and membrane localization of Rho GTPases, restricting YAP nuclear accumulation and thus its activity. Verteporfin and VGLL4-mimicking peptides disrupt the interaction between YAP and TEAD, inhibiting YAP-induced transcription. Metformin activates AMPK, which inhibits YAP both directly and by activating LATS kinases. BET inhibitors oppose the transcription of YAP-regulated genes. Neratinib increases the phosphorylation of LATS1 and YAP, causing YAP cytosolic accumulation and degradation." Based on Figure F5 in https://pubmed.ncbi.nlm.nih.gov/33408779/.  Derived from PFOCR, https://pfocr.wikipathways.org/figures/PMC7778590__thnov11p1753g005.html.

Interactions:
- (Atorvastatin, Fluvastatin, Lovastatin, Pitavastatin, Pravastatin, Rosuvastatin, Simvastatin) -| HMGCR
- Metformin -> (PRKAA1, PRKAA2, PRKAB1, PRKAB2, PRKAG1, PRKAG2, PRKAG3)
- STK3:STK4:SAV1 complex -> LATS1:LATS2:MOB1A complex
- LATS1:LATS2:MOB1A complex -> YAP1
- YAP1 -> YAP1 [nucleus]
- YAP1 [nucleus] binds TEAD1:TEAD2:TEAD3:TEAD4 complex
- TEAD1:TEAD2:TEAD3:TEAD4 complex drives transcription or translation of (CCN2, CCN1)
- (CCN2, CCN1) -> (Cell growth, Cell proliferation, Cell survival)
- HMG-CoA -> Mevalonic acid
- Mevalonic acid -> (RHO, RHOD, RHOA, RHOB, RHOC)
- (RHO, RHOD, RHOA, RHOB, RHOC) -> YAP1 (dashed line)
- Neratinib -| YAP1
- (Verteporfin, VGLL4-mimicking peptides) -| YAP1 [nucleus]
- JQ1 -| TEAD1:TEAD2:TEAD3:TEAD4 complex

Genes and proteins (26): STK3, STK4, SAV1, LATS1, LATS2, PRKAA1, PRKAA2, PRKAB1, PRKAB2, PRKAG1, PRKAG2, PRKAG3, YAP1, RHO, RHOD, RHOA, RHOB, RHOC, MOB1A, HMGCR, TEAD1, TEAD2, TEAD3, TEAD4, CCN2, CCN1

Metabolites: JQ1, Neratinib, Verteporfin, VGLL4-mimicking peptides, Atorvastatin, Fluvastatin, Lovastatin, Pitavastatin, Pravastatin, Rosuvastatin, Simvastatin, HMG-CoA, Mevalonic acid, Metformin

Linked pathways: Mevalonate pathway
Diagram labels: Pancreatic ductal adenocarcinoma cell; Statins; AMPK; BET inhibitors; Nucleus; TEAD
Notes on components:
- HMGCR: "HMG-CoA reductase" originally
References:
- Mao W et al. (2021) YAP in pancreatic cancer: oncogenic role and therapeutic strategy. Theranostics. PMID 33408779